4-Methylthiobutyl-desulfoglucosinolate (cpd17437) in ModelSEED biochemistry

formula C12H23NO6S2, charge 0; SMILES CSCCCC/C(=N/O)S[C@@H]1O[C@H](CO)[C@@H](O)[C@H](O)[C@H]1O; InChIKey WILLOUKDISBKTQ-AHMUMSBHSA-N

Synonyms: 4-(methylsulfanyl)butyl-desulfoglucosinolate; 4-(methylthio)butyl-desulfoglucosinolate; 4-methylthiobutyldesulfoglucosinolate

KEGG C17248; MetaCyc CPDQT-416

Formed in:
- 5-methylthiopentylhydroximate + UDP-GLUCOSE => UDP + 4-Methylthiobutyl-desulfoglucosinolate (rxn27046, EC 2.4.1.195)
- UDP-glucose + 5-methylthiopentylhydroximate => UDP + 4-Methylthiobutyl-desulfoglucosinolate (rxn37539, EC 2.4.1.195)
Consumed in:
- 3-phosphoadenylylsulfate + 4-Methylthiobutyl-desulfoglucosinolate <=> Adenosine 3-5-bisphosphate + H+ + Glucoerucin (rxn14362, EC 2.8.2.-)